Reaction: H+ + NADPH + O2 + Cyclohexane carboxaldehyde <-> Unknown + H2O + NADP+ (SABIO-RK)

Pseudomonas fluorescens: 4-hydroxyacetophenone monooxygenase (EC 1.14.13.84), hapE (Q93TJ5). Source: Substrate specificity and enantioselectivity of 4-hydroxyacetophenone monooxygenase (PMID 12514023).
  NADPH + O2 + H+ + Cyclohexane carboxaldehyde => Unknown + NADP+ + H2O; cofactor FAD; rate law Michaelis-Menten; recombinant; pH 7.5, 30 °C; kcat/Km(Cyclohexane carboxaldehyde) 1700 M^-1 s^-1, concentration(Cyclohexane carboxaldehyde) 0 to 0.02 M, Km(Cyclohexane carboxaldehyde) 0.003 ± 0.0005 M, kcat 5 ± 0.4 s^-1, concentration(NADPH) 0.00025 M